Reaction: L-glutamine (MNXM37) + L-phenylalanine (MNXM741664) + L-tyrosine (MNXM76) = Phenylalanyl-Tyrosinyl-Glutamine (MNXM744846) + 2 H2O (WATER)
Mass and charge balanced.
Compounds:
- L-glutamine (MNXM37; chebi:58359), C5H10N2O3, charge 0, SMILES NC(=O)CC[C@H]([NH3+])C(=O)[O-]
- L-phenylalanine (MNXM741664; chebi:58095), C9H11NO2, charge 0, SMILES [NH3+][C@@H](CC1=CC=CC=C1)C(=O)[O-]
- L-tyrosine (MNXM76; chebi:58315), C9H11NO3, charge 0, SMILES [NH3+][C@@H](CC1=CC=C(O)C=C1)C(=O)[O-]
- Phenylalanyl-Tyrosinyl-Glutamine (MNXM744846; biggM:phetyrgln), C23H28N4O6, charge 0, SMILES NC(=O)CC[C@@H](NC(=O)[C@H](CC1=CC=C(O)C=C1)NC(=O)[C@H](N)CC1=CC=CC=C1)C(=O)O
- H2O (WATER; mnx:WATER), H2O, charge 0, SMILES [H]O[H]

The same reaction in each source database:
- BiGG: L-Glutamine + L-Phenylalanine + L-Tyrosine = 2 H2O H2O + Phenylalanyl-Tyrosinyl-Glutamine

Names: Metabolism (Formation/Degradation) of PhetyrGln

Source identifiers: BiGG PHETYRGLNr
MetaNetX MNXR160674
